Familial autosomal recessive hypercholesterolemia
KEGG disease H01918
Category: Inherited metabolic disease; Cardiovascular disease

Autosomal recessive hypercholesterolemia (ARH) is a rare disorder characterized by elevated low-density lipoprotein (LDL) serum levels, xanthomatosis, and premature coronary artery disease. Several dyslipidemias have been identified which lead to severe primary hypercholesterolemia. Among them, ARH is characterized by clinical symptoms and plasma cholesterol levels intermediate between those found in heterozygous and homozygous familial hypercholesterolemia (FH) individuals. ARH patients develop symptomatic coronary artery disease later in life and their xanthomas tend to be large and bulky. In 2001, ARH was found to be caused by mutations in the LDL receptor adaptor protein 1 (LDLRAP1). In ARH, the internalization of the ligand-receptor complex cannot occur and all the LDL receptors accumulate on the cell membrane. In general, ARH patients show a better response to lipid-lowering therapy than the FH patients, and they rarely require LDL apheresis.

Genes:
* LDLRAP1 (low density lipoprotein receptor adaptor protein 1)

Pathways:
* Endocytosis (hsa04144)

Networks:
* APOB-LDLR signaling (nt06320)
* Mutation-inactivated LDLRAP1 to vesicular uptake of lipoproteins (N00335): APOB -> LDLR // LDLRAP1*

Parent group:
* Hyperlipidemia

Classification:
* Human diseases > Congenital disorders of metabolism > Congenital disorders of lipid/glycolipid metabolism
* Human diseases in ICD-11 classification > 05 Endocrine, nutritional or metabolic diseases > Metabolic disorders > Disorders of lipoprotein metabolism or certain specified lipidaemias > 5C80  Hyperlipoproteinaemia

Cross-references:
* ICD-11: 5C80.00
* ICD-10: E78.0
* OMIM: 603813

References:
* Canizales-Quinteros S et al. A novel ARH splice site mutation in a Mexican kindred with autosomal recessive hypercholesterolemia. Hum Genet 116:114-20 (2005) doi:10.1007/s00439-004-1192-9
* Fahed AC and Nemer GM. Familial hypercholesterolemia: the lipids or the genes? Nutr Metab (Lond) 8:23 (2011) doi:10.1186/1743-7075-8-23
* Garcia CK et al. Autosomal recessive hypercholesterolemia caused by mutations in a putative LDL receptor adaptor protein. Science 292:1394-8 (2001) doi:10.1126/science.1060458
